Curated chemical-gene interactions, Comparative Toxicogenomics Database
Organism: Homo sapiens

The compound results in decreased expression of mRNA:
- ACO2, DLSTP1, FH, H2AX, IDH3A, MDH1, PDHA1, SDHA, SDHB, SDHD (PMID 11227219)

The compound results in increased expression of mRNA:
- GAPDH, RPL13A, RPS3, TUBA1B, UBC (PMID 11227219)

The compound results in decreased activity of protein:
- SULT1A1, SULT1A3 (PMID 10692228)

The compound results in increased activity of protein:
- CASP3 (PMID 11227219)

Interactions in context:
- the compound inhibits the reaction [ADH4 protein results in increased metabolism of Ethanol] (PMID 19822198)
- the compound inhibits the reaction [ADH7 protein results in increased metabolism of Ethanol] (PMID 19822198)
- the compound inhibits the reaction [ALDH2 protein results in increased metabolism of Formaldehyde] (PMID 19822198)
- benzyloxycarbonyl-valyl-alanyl-aspartyl-fluoromethane analog inhibits the reaction [the compound results in increased activity of CASP3 protein] (PMID 11227219)
- the compound inhibits the reaction [SULT1A1 protein results in increased sulfation of 4-nitrophenol] (PMID 11425650, 15531517)
- [the compound results in decreased activity of SULT1A1 protein] which results in decreased susceptibility to 2-amino-1-methyl-6-phenylimidazo(4,5-b)pyridine (PMID 10692228)
- [the compound co-treated with SULT1A3 protein] results in decreased sulfation of Ethinyl Estradiol (PMID 15483196)
- the compound inhibits the reaction [SULT1A3 protein results in increased sulfation of Dopamine] (PMID 11425650, 15531517)
- [the compound results in decreased activity of SULT1A3 protein] which results in decreased susceptibility to 2-amino-1-methyl-6-phenylimidazo(4,5-b)pyridine (PMID 10692228)
- [the compound co-treated with SULT1E1 protein] results in decreased sulfation of Ethinyl Estradiol (PMID 15483196)

Compound: 2,6-dichloro-4-nitrophenol (MeSH C015802)
